Ortholog: aggregation substance
KEGG ortholog K20382
Symbol: asa1

[Pathways]
Quorum sensing (map02024)

[Cross-references]
COG: COG3064

[References]
Galli D et al. Sequence analysis of Enterococcus faecalis aggregation substance encoded by the sex pheromone plasmid pAD1. Mol Microbiol 4:895-904 (1990) PMID:2120541
